MNXR202303: reaction in the MetaNetX namespace

Reaction: (13S)-hydroperoxy-(9Z,11E)-octadecadienoate = 11-hydroxy-12,13-epoxy-(9Z)-octadecenoate
Mass and charge balanced.
Compounds:
- (13S)-hydroperoxy-(9Z,11E)-octadecadienoate (MNXM1104179; chebi:57466), C18H31O4, charge -1, SMILES CCCCC[C@@H](/C=C/C=C\CCCCCCCC(=O)[O-])OO
- 11-hydroxy-12,13-epoxy-(9Z)-octadecenoate (MNXM1378767; chebi:194353), C18H31O4, charge -1, SMILES CCCCCC1OC1C(O)/C=C\CCCCCCCC(=O)[O-]

The same reaction in each source database:
- Rhea 75595: (13S)-hydroperoxy-(9Z,11E)-octadecadienoate = 11-hydroxy-12,13-epoxy-(9Z)-octadecenoate
